Tom1: innate immunity interactions
Curated in InnateDB. Organism: Mus musculus.

- Eed interacts with Tom1 (physical association). coimmunoprecipitation, stem cell, embryo, PMID 24457600; affinity chromatography technology, PMID 24457600